Complex: Osteoprotegerin complex
Organism: Mus musculus
Complex Portal accession: CPX-4763
Also called: Tumor necrosis factor receptor superfamily member 11B complex; Osteoprotegerin dimer; OPG; OPT; OCIF; Osteoclastogenesis inhibitory factor complex
Assembly: Homodimer

A soluble decoy receptor for osteoclastogenic cytokine Tnfsf11/Rankl (O35235). Binding of osteoprotegerin to cytokine Tnfsf11 prevents the cytokine from binding its receptor Tnfrsf11a/Rank (O35305) and thus inhibits osteoclastogenesis. Bone homeostasis seems to depend on the local ratio between cytokine and decoy receptor. Osteoprotegerin may also play a role in preventing arterial calcification. Plays some as yet to-be-defined role in mammary gland physiology and hormone-driven epithelial proliferation during pregnancy and may act as a protective factor in bone microenvironment by preventing breast cancer-induced bone loss and reducing intra-osseous tumour growth. Also possible decoy receptor for pro-apoptotic cytokine Tnfsf10/Trail (P50591) which competes with Tnfsf11 and releases the inhibition of osteoclastogenesis. In vitro, binding affinity is 500x higher for Tnfsf11 than Tnfsf10. Binding of osteoprotegerin to Tnfsf10 appears to contribute to tumour growth of breast cancer cells and progression at the primary tumour site.

Properties: Monomeric Tnfrsf11b can form both a Cys-400 disulfide-linked covalent dimer and a heparan-sulfate (HS)-induced non-covalent dimer. The covalent dimer involves intermolecular hydrophobic interactions located in Death Domain 1 (DD1) and its tail domain. The HS-induced dimer involves both electrostatic interactions between HS and its DD2 and tail domains, and intermolecular hydrophobic interactions located in its DD1 and tail domains. Binding to its ligand Tnfsf11/Rankl via cysteine-rich domains CRD2 and CRD3 enhances dimerisation in CRD2, DD1 and its tail domains. MW approximately 120 kD

Gene Ontology: extracellular region (GO:0005576); negative regulation of osteoclast differentiation (GO:0045671); receptor decoy activity (GO:0140319); heparin binding (GO:0008201); tumor necrosis factor receptor superfamily binding (GO:0032813); receptor complex (GO:0043235)

Components:
1. Tnfrsf11b (Tumor necrosis factor receptor superfamily member 11B, UniProt O08712), 2 copies

Ligands: Heparan sulfate (CHEBI:142520); P50591 (Tnfsf10, Tumor necrosis factor ligand superfamily member 10)
Evidence: biological system reconstruction evidence based on inference from background scientific knowledge used in manual assertion (ECO:0005547)
References: PMID 23039992, PMID 30254073, PMID 27697839, PMID 30621730, PMID 9168977, PMID 9603945, PMID 22664871, PMID 10952716